A compound

Properties:
  Formula: C20H34NO16R

Reactions:
  UDP-N-acetyl-alpha-D-glucosamine + this compound <=> UDP + N-Acetyl-beta-D-glucosaminyl-1,4-(N-acetyl-beta-D-glucosaminyl-1,2)-alpha-D-mannosyl-1,3-beta-D-mannosyl-R (R04662, EC 2.4.1.145)

This compound is N-Acetyl-beta-D-glucosaminyl-1,2-alpha-D-mannosyl-1,3-(R1)-beta-D-mannosyl-R2.
KEGG compound C04880
Also called: 3-(2-[N-Acetyl-beta-D-glucosaminyl]-alpha-D-mannosyl)-beta-D-mannosyl-R

Comment:
  Generic compound in reaction hierarchy

Cross-references:
  PubChem: 7432
  ChEBI: 32618
